phosphatidylethanolamine (18:1(9Z)/18:3(5Z,9Z,12Z)) (cpd30477) in ModelSEED biochemistry

Formed in:
- H2O [inside] + ATP [inside] + phosphatidylethanolamine (18:1(9Z)/18:3(5Z,9Z,12Z)) [inside] => ADP [inside] + Phosphate [inside] + H+ [inside] + phosphatidylethanolamine (18:1(9Z)/18:3(5Z,9Z,12Z)) [outside] (rxn34439)
- 2 NADH + O2 + 2 H+ + phosphatidylethanolamine (18:1(9Z)/18:2(9Z,12Z)) <=> 2 H2O + 2 NAD + phosphatidylethanolamine (18:1(9Z)/18:3(5Z,9Z,12Z)) (rxn35013)
- 1-Acyl-sn-glycero-3-phosphoethanolamine (18:1(9Z)) + pinolenyl-coa <=> CoA + phosphatidylethanolamine (18:1(9Z)/18:3(5Z,9Z,12Z)) (rxn35152)
Consumed in:
- 2 NADH + O2 + 2 H+ + phosphatidylethanolamine (18:1(9Z)/18:3(5Z,9Z,12Z)) <=> 2 H2O + 2 NAD + phosphatidylethanolamine (18:1(9Z)/18:4(5Z,9Z,12Z,15Z)) (rxn35019)
- 2 NADH + O2 + 2 H+ + phosphatidylethanolamine (18:1(9Z)/18:3(5Z,9Z,12Z)) <=> 2 H2O + 2 NAD + phosphatidylethanolamine (18:2(9Z,12Z)/18:3(5Z,9Z,12Z)) (rxn35020)
- H2O + phosphatidylethanolamine (18:1(9Z)/18:3(5Z,9Z,12Z)) <=> H+ + 1-Acyl-sn-glycero-3-phosphoethanolamine (18:1(9Z)) + pinolenic acid (18:3(5Z,9Z,12Z)) (rxn35193)
- H2O + phosphatidylethanolamine (18:1(9Z)/18:3(5Z,9Z,12Z)) <=> H+ + Aminoethanol + 1-(9Z)-octadecenoyl,2-(5Z,9Z,12Z)-octadecatrienoyl-sn-glycerol 3-phosphate (rxn35206)